Organism: Homo sapiens
Source: HGNC, mainclass

Members (3):
TGFB1, TGFB2, TGFB3

Category: Transforming growth factor beta family